CellML model, repository ModelEngineering/ExplorerSB: Restriction point control of the mammalian cell cycle via the cyclin E/Cdk2:p27 complex

Publication: PMID 20015233

This model has been built using the expressions found in the Conradie's 2010 paper "Restriction point control of the mammalian cell cycle via the cyclin E/Cdk2:p27 complex". This model was produced using the parameter values on page 360. This file is known to run on COR 0.9 and Open Cell.
Numerous top-down kinetic models have been constructed to describe the cell cycle. These models have typically been constructed, validated and analyzed using model species (molecular intermediates and proteins) and phenotypic observations, and therefore do not focus on the individual model processes (reaction steps). We have developed a method to: (a) quantify the importance of each of the reaction steps in a kinetic model for the positioning of a switch point [i.e. the restriction point (RP)]; (b) relate this control of reaction steps to their effects on molecular species, using sensitivity and co-control analysis; and thereby (c) go beyond a correlation towards a causal relationship between molecular species and effects. The method is generic and can be applied to responses of any type, but is most useful for the analysis of dynamic and emergent responses such as switch points in the cell cycle. The strength of the analysis is illustrated for an existing mammalian cell cycle model focusing on the RP [Novak B, Tyson J (2004) J Theor Biol230, 563-579]. The reactions in the model with the highest RP control were those involved in: (a) the interplay between retinoblastoma protein and E2F transcription factor; (b) those synthesizing the delayed response genes and cyclin D/Cdk4 in response to growth signals; (c) the E2F-dependent cyclin E/Cdk2 synthesis reaction; as well as (d) p27 formation reactions. Nine of the 23 intermediates were shown to have a good correlation between their concentration control and RP control. Sensitivity and co-control analysis indicated that the strongest control of the RP is mediated via the cyclin E/Cdk2:p27 complex concentration. Any perturbation of the RP could be related to a change in the concentration of this complex; apparent effects of other molecular species were indirect and always worked through cyclin E/Cdk2:p27, indicating a causal relationship between this complex and the positioning of the RP.
Restriction point control of the mammalian cell cycle via the cyclin E/Cdk2:p27 complex, Conradie R, Bruggeman F J, Ciliberto A, Csikasz-Nagy A, Novak B, Westerhoff H V, Snoep J L FEB Journal, 277, 357-367PubMed ID: 20015233

Component A
  values: K1 = 0.6 per hour, K1a = 0.1 per hour, K2 = 20 per hour, K2a = 0.05 per hour, K2aa = 1 per hour, K3 = 140 per hour, K3a = 7.5 per hour, K4 = 40 per hour, J1 = 0.1, J3 = 0.01, J4 = 0.04, GA = 0.3, GB = 1, GE = 0, Cdh1 = 0.000653278, CYCB = 2.72898
  v_42 = eps * (K1 * (CYCB / J1)^2 / ((CYCB / J1)^2 + 1) + K1a)
  v_19 = V_2 * CYCB
  v_21 = V_4 * Cdh1 / (J4 + Cdh1)
  v_20 = (K3a + K3 * Cdc20) * (1 - Cdh1) / (J3 - Cdh1 + 1)
  V_2 = K2aa * Cdc20 + K2a * (1 - Cdh1) + K2 * Cdh1
  V_4 = K4 * (GA * CYCA + GB * CYCB + GE * CYCE)
  d(Cdh1)/dtime = v_20 - v_21
  d(CYCB)/dtime = v_42 - v_19
Component B
  values: k15 = 0.25 per hour, k16 = 0.25 per hour, k17 = 10 per hour, k17a = 0.35 per hour, k18 = 10 per hour, K9 = 2.5 per hour, J17 = 0.3, J15 = 0.1, DRG = 0.900533, ERG = 0.0121809
  v_39 = eps * K9 * DRG
  v_41 = eps * (k17 * (DRG / J17)^2 / ((DRG / J17)^2 + 1) + k17a * ERG)
  v_2 = k18 * DRG
  v_34 = eps * k15 / ((DRG / J15)^2 + 1)
  v_1 = k16 * ERG
  d(DRG)/dtime = v_41 - v_2
  d(ERG)/dtime = v_34 - v_1
Component C
  values: K19 = 20 per hour, K19a = 0 per hour, K20 = 10 per hour, K21 = 1, K22 = 1 per hour, K23a = 0.005 per hour, K23 = 1 per hour, K26 = 10000 per hour, K26R = 200 per hour, LA = 3, LB = 5, LD = 3.3, LE = 5, FE = 25, FB = 2, Rb = 0.000190871, PPRb = 9.97574, E2F = 0.989986, PE2F = 3.98594, E2FRb = 0.00478911, PE2FRb = 0.0192822, PP1T = 1, CYCDT = 0.010976
  PP1A = PP1T / (K21 * FE * (CYCA + CYCE + FB * CYCB) + 1)
  v_29 = E2FRb * K20 * (CYCDT * LD + LA * CYCA + LB * CYCB + LE * CYCE)
  v_30 = PE2FRb * K20 * (CYCDT * LD + LA * CYCA + LB * CYCB + LE * CYCE)
  v_43 = Rb * K20 * (CYCDT * LD + LA * CYCA + LB * CYCB + LE * CYCE)
  v_44 = PPRb * (K19a * (PP1T - PP1A) + K19 * PP1A)
  v_45 = E2FRb * K26R
  v_46 = E2F * (K23a + K23 * (CYCA + CYCB))
  v_47 = PE2F * K22
  v_48 = E2F * Rb * K26
  v_49 = PE2FRb * K26R
  v_50 = Rb * PE2F * K26
  v_51 = PE2FRb * K22
  v_52 = E2FRb * (K23a + K23 * (CYCA + CYCB))
  d(PPRb)/dtime = v_29 + v_30 + v_43 - v_44
  d(E2F)/dtime = v_29 + v_45 + v_47 - v_46 - v_48
  d(PE2F)/dtime = v_30 + v_49 + v_46 - v_47 - v_50
  d(Rb)/dtime = v_44 + v_45 + v_49 - v_48 - v_50 - v_43
  d(E2FRb)/dtime = v_51 + v_48 - v_52 - v_29 - v_45
  d(PE2FRb)/dtime = v_52 + v_50 - v_51 - v_30 - v_49
Component D
  values: K5 = 20 per hour, K6a = 10 per hour, K6 = 100 per hour, K7a = 0 per hour, K7 = 0.6 per hour, K8a = 0.1 per hour, K8 = 2 per hour, K10 = 5 per hour, k24 = 1000 per hour, k24r = 10 per hour, K25 = 1000 per hour, K25R = 10 per hour, K29 = 0.05 per hour, K30 = 20 per hour, J8 = 0.1, HA = 0.5, HB = 1, HE = 0.5, YE = 1, YB = 0.05, p27 = 0.00922806, Cdc20 = 0.00220177, CA = 0.0356927, CD = 0.010976, CE = 0.000542587, CYCA = 1.4094, CYCD = 0.43929, CYCE = 0.0229112, CYCET = 0.000542587
  V_6 = K6a + K6 * (HA * CYCA + HB * CYCB + HE * CYCE)
  V_8 = K8 * (YE * (CYCA + CYCE) + YB * CYCB) / (CYCET + J8) + K8a
  v_3 = K10 * CD
  v_4 = K10 * CYCD
  v_5 = K25 * p27 * CYCE
  v_6 = K25 * p27 * CYCA
  v_7 = k24 * p27 * CYCD
  v_8 = k24r * CD
  v_9 = K30 * Cdc20 * CYCA
  v_10 = K30 * Cdc20 * CA
  v_11 = K25R * CE
  v_12 = K25R * CA
  v_13 = V_8 * CE
  v_14 = V_8 * CYCE
  v_15 = V_6 * p27
  v_16 = V_6 * CE
  v_17 = V_6 * CD
  v_18 = V_6 * CA
  v_36 = eps * K29 * E2F * MASS
  v_38 = eps * (K7a + K7 * E2F)
  v_40 = eps * K5
  d(CA)/dtime = v_6 - v_12 - v_18 - v_10
  d(CD)/dtime = v_7 - v_8 - v_17 - v_3
  d(CE)/dtime = v_5 - v_11 - v_13 - v_16
  d(CYCA)/dtime = v_36 - v_9 - v_6 + v_12 + v_18
  d(CYCD)/dtime = v_39 + v_17 + v_8 - v_7 - v_4
  d(CYCE)/dtime = v_38 - v_14 - v_5 + v_11 + v_16
  d(p27)/dtime = v_40 + v_3 + v_8 - v_15 - v_5 - v_6 - v_7 + v_11 + v_12 + v_13 + v_10
Component E
  values: eps = 1, K27 = 0.2 per hour, K28 = 0.2 per hour, r31switch = 1, MU = 0.061 per hour, GM = 1.35565, MASS = 1.68776
  v_31 = K27 * MASS * r31switch
  v_32 = K28 * GM
  v_33 = eps * MU * GM
  d(GM)/dtime = v_31 - v_32
  d(MASS)/dtime = v_33
Component F
  values: K11a = 0 per hour, K11 = 1.5 per hour, K12 = 1.5 per hour, K13 = 5 per hour, K14 = 2.5 per hour, K31 = 0.7 per hour, K32 = 1.8 per hour, K33 = 0.05 per hour, K34 = 0.05 per hour, J13 = 0.005, J14 = 0.005, J31 = 0.01, J32 = 0.01, IEP = 0.154655, PPX = 1, Cdc20T = 2.36733
  v_22 = K34 * PPX
  v_23 = K31 * CYCB * (1 - IEP) / (J31 - IEP + 1)
  v_24 = K32 * PPX * IEP / (J32 + IEP)
  v_25 = K12 * Cdc20T
  v_26 = K13 * IEP * (Cdc20T - Cdc20) / (J13 - Cdc20 + Cdc20T)
  v_27 = K14 * Cdc20 / (J14 + Cdc20)
  v_28 = K12 * Cdc20
  v_35 = eps * K11a + K11 * CYCB
  v_37 = eps * K33
  d(Cdc20T)/dtime = v_35 - v_25
  d(IEP)/dtime = v_23 - v_24
  d(PPX)/dtime = v_37 - v_22